Thromboxane A2
organism not stated, Comparative Toxicogenomics Database, MeSH D013928

Interactions in context:
- TBXAS1 protein results in increased chemical synthesis of Thromboxane A2 (PMID 18264100)
